Oxidative phosphorylation
Oxidative Phosphorylation: A Target for Novel Therapeutic Strategies Against Ovarian Cancer. Amruta P. Nayak, et al. Cancers (Basel). 2018 Sep;10(9):337. PMC6162441, F1

Oxidative phosphorylation. Aerobic glycolysis metabolizes glucose to lactic acid. Oxidative phosphorylation (OXPHOS) occurs in mitochondria and leads to efficient generation of ATP. OXPHOS is an active pathway in tumors and cancer stem cells. Several inhibitors or the various subunits of the mitochondrial electron transport complexes can serve as candidates for tumor therapy. Prominent drug candidates for HGSOC are shown. CytC, Cytochrome C, ETC, Electron Transport Chain, LDH, Lactate Dehydrogenase, Q, unbiquinone, QH2, Ubiquinol, TCA, Tricarboxylic Acid Cycle, FADH2, Flavine Adenine Dinucleotide, NADH, Nicotinamide Adenine Dinucleotide.
